Genome-scale metabolic model of Staphylococcus epidermidis ATCC 12228 (BioModels MODEL2012220002): Reactions with no subsystem (part 1 of 4)
Organism: Staphylococcus epidermidis ATCC 12228
593 reactions and 217 genes.

- 2',3'-Cyclic AMP [extracellular space] ⇌ 2',3'-Cyclic AMP [periplasm]. 23cAMP transport via diffusion (extracellular to periplasm), no gene assigned.
- 2',3'-Cyclic CMP [extracellular space] ⇌ 2',3'-Cyclic CMP [periplasm]. 23cCMP transport via diffusion (extracellular to periplasm), no gene assigned.
- 2',3'-Cyclic GMP [extracellular space] ⇌ 2',3'-Cyclic GMP [periplasm]. 23cGMP transport via diffusion (extracellular to periplasm), no gene assigned.
- 2',3'-Cyclic UMP [extracellular space] ⇌ 2',3'-Cyclic UMP [periplasm]. 23cUMP transport via diffusion (extracellular to periplasm), no gene assigned.
- 2-Dehydro-D-gluconate [extracellular space] ⇌ 2-Dehydro-D-gluconate [periplasm]. Ketogluconate transport via diffusion  extracellular to periplasm, no gene assigned.
- H+ [periplasm] + 2-Dehydro-D-gluconate [periplasm] → H+ [cytosol] + 2-Dehydro-D-gluconate [cytosol]. 2 ketogluconate transporter, no gene assigned.
- H+ [extracellular space] + 2-Phosphoglycolate [extracellular space] ⇌ 2-Phosphoglycolate [cytosol] + H+ [cytosol]. 2 Phosphoglycolate transport inout via proton symport, no gene assigned.
- L-alanine-D-glutamate-meso-2,6-diaminoheptanedioate-D-alanine + H2O → L-alanine-D-glutamate-meso-2,6-diaminoheptanedioate + D-Alanine in the cytosol. Tetrapeptide L,D-carboxypeptidase, no gene assigned.
- L-alanine-D-glutamate-meso-2,6-diaminoheptanedioate + H2O → Meso-2,6-Diaminoheptanedioate + L-alanine-D-glutamate in the cytosol. L-alanyl-gamma-D-glutamyl-meso-diaminopimelate hydrolase, no gene assigned.
- LL-2,6-Diaminoheptanedioate ⇌ Meso-2,6-Diaminoheptanedioate in the cytosol. Diaminopimelate epimerase (EC 5.1.1.7), encoded by NP_763756.1.
- L-alanine-D-glutamate ⇌ L-alanine-L-glutamate in the cytosol. L-alanyl-gamma-glutamate epimerase (EC 5.1.1.20), no gene assigned.
- L-alanine-L-glutamate + H2O → L-Alanine + L-Glutamate in the cytosol. L-alanyl-gamma-L-glutamate peptidase (EC 3.4.13.18), encoded by NP_764748.1.
- L-Alanine [extracellular space] + H+ [extracellular space] ⇌ L-Alanine [cytosol] + H+ [cytosol]. L alanine reversible transport via proton symport, encoded by NP_764593.1.
- 0.000215957 10-Formyltetrahydrofolate + 0.497466 L-Alanine + 0.000215957 S-Adenosyl-L-methionine + 0.286451 L-Arginine + 0.233442 L-Asparagine + 0.233442 L-Aspartate + 52.4155 ATP + 0.00504062 Calcium + 0.00504062 Chloride + 0.000557809 CoA + 9.68419e-05 Co2+ + 0.129292 CTP + 0.000686609 Cu2+ + 0.0886878 L-Cysteine + 0.0253397 DATP + 0.0261638 DCTP + 0.0261638 DGTP + 0.0253397 DTTP + 0.000215957 FAD + 0.00650293 Fe2+ + 0.00756142 Fe3+ + 0.254849 L-Glutamine + 0.254849 L-Glutamate + 0.59329 Glycine + 0.208303 GTP + 47.0666 H2O + 0.0917461 L-Histidine + 0.281354 L-Isoleucine + 0.189029 Potassium + 0.436303 L-Leucine + 0.332324 L-Lysine + 0.148832 L-Methionine + 0.00840103 Magnesium + 0.000215957 5,10-Methylenetetrahydrofolate + 0.000669178 Mn2+ + 9.68419e-05 Menaquinol 8 + 0.00177318 NAD+ + 0.000432883 NADP+ + 0.179414 L-Phenylalanine + 0.214074 L-Proline + 0.000215957 Pyridoxal 5'-phosphate + 0.000215957 Riboflavin + 0.208977 L-Serine + 0.004201 Sulfate + 0.000215957 5,6,7,8-Tetrahydrofolate + 0.000215957 Thiamine diphosphate + 0.245675 L-Threonine + 0.0550478 L-Tryptophan + 0.133541 L-Tyrosine + 0.0968419 Undecaprenyl-diphospho-N-acetylmuramoyl-(N-acetylglucosamine)-L-ala-D-glu-meso-2,6-diaminopimeloyl-D-ala-D-ala + 0.139553 UTP + 0.409798 L-Valine + 0.000330231 Zinc → 52.2462 ADP + 52.2462 H+ + 52.242 Phosphate + 0.749462 Diphosphate in the cytosol. Growth, no gene assigned.
- 2-Oxoglutarate + L-Aspartate ⇌ L-Glutamate + Oxaloacetate in the cytosol. Aspartate transaminase (EC 2.6.1.1), encoded by NP_765182.1.
- 4-Aminobutanoate [cytosol] + L-Glutamate [extracellular space] ⇌ L-Glutamate [cytosol] + 4-Aminobutanoate [extracellular space]. 4-aminobutyrate/glutamate antiport, no gene assigned.
- 5-Formyltetrahydrofolate + L-Glutamate → H+ + 5,6,7,8-Tetrahydrofolate + N-Formyl-L-glutamate in the cytosol. 5-Formyltetrahydrofolate (EC 2.1.2.5), no gene assigned.
- H2O + N-Formyl-L-glutamate → Formate + L-Glutamate in the cytosol. N-Formyl-L-glutamate amidohydrolase (EC 3.5.1.68), no gene assigned.
- Formate + NAD+ → CO2 + NADH in the cytosol. Formate dehydrogenase (EC 1.2.1.2), encoded by NP_765408.1.
- Formate [cytosol] + H+ [extracellular space] → H+ [cytosol] + Formate [extracellular space]. Formate transport out via proton antiport, encoded by NP_765540.1.
- Formate [extracellular space] + H+ [extracellular space] → Formate [cytosol] + H+ [cytosol]. Formate transport in via proton symport, encoded by NP_765540.1.
- L-Glutamate [extracellular space] + H+ [extracellular space] ⇌ L-Glutamate [cytosol] + H+ [cytosol]. L glutamate transport via proton symport  reversible, encoded by NP_765479.1 or NP_765519.1.
- 3-Phosphohydroxypyruvate + L-Glutamate → 2-Oxoglutarate + O-Phospho-L-serine in the cytosol. Phosphoserine transaminase (EC 2.6.1.52), no gene assigned.
- 2-Oxoglutarate + CoA + NAD+ → CO2 + NADH + Succinyl-CoA in the cytosol. 2-Oxogluterate dehydrogenase (EC 1.2.1.52, 1.2.4.2, 1.8.1.4, 2.3.1.61), encoded by NP_763632.1.
- L-Homoserine + Succinyl-CoA → CoA + O-Succinyl-L-homoserine in the cytosol. Homoserine O-succinyltransferase (EC 2.3.1.46), no gene assigned.
- 2-Oxoglutarate [cytosol] + L-Malate [extracellular space] ⇌ L-Malate [cytosol] + 2-Oxoglutarate [extracellular space]. Alpha ketoglutaratemalate transporter, encoded by NP_763807.1.
- L-Malate + NAD+ ⇌ H+ + NADH + Oxaloacetate in the cytosol. Malate dehydrogenase (EC 1.1.1.299, 1.1.1.37), encoded by NP_764016.1.
- L-Malate + Ubiquinone-8 → Oxaloacetate + Ubiquinol-8 in the cytosol. Malate dehydrogenase (ubiquinone 8 as acceptor), encoded by NP_765498.1.
- 2-Oxoglutarate + 2 H+ + Thiamine diphosphate → CO2 + Succinate semialdehyde-thiamin diphosphate anion in the cytosol. 2-oxoglutarate decarboxylase (EC 4.1.1.71), no gene assigned.
- 2-Oxoglutarate + N-Succinyl-LL-2,6-diaminoheptanedioate ⇌ L-Glutamate + N-Succinyl-2-L-amino-6-oxoheptanedioate in the cytosol. Succinyldiaminopimelate transaminase (EC 2.6.1.17), encoded by NP_765677.1.
- 2-Oxoglutarate + L-Tryptophan ⇌ L-Glutamate + Indolepyruvate in the cytosol. Tryptophan transaminase (EC 2.6.1.27), encoded by NP_764618.1.
- H+ + Indolepyruvate → CO2 + Indole 3 acetaldehyde in the cytosol. Indole 3 pyruvate decarboxylase (EC 4.1.1.43, 4.1.1.74), encoded by NP_765765.1.
- H+ [extracellular space] + O-Phospho-L-serine [extracellular space] ⇌ H+ [cytosol] + O-Phospho-L-serine [cytosol]. O Phospho L serine transport in via proton symport, no gene assigned.
- L-alanine-D-glutamate-meso-2,6-diaminoheptanedioate + ATP + UDP-N-acetylmuramate → ADP + H+ + Phosphate + UDP-N-acetylmuramoyl-L-alanyl-D-gamma-glutamyl-meso-2,6-diaminopimelate in the cytosol. UDP-N-acetylmuramate:L-alanyl-gamma-D-glutamyl-meso-diaminopimelate ligase, no gene assigned.
- D-Alanine [extracellular space] + H+ [extracellular space] ⇌ D-Alanine [cytosol] + H+ [cytosol]. D-alanine transport via proton symport, encoded by NP_764593.1 or NP_765447.1.
- L Arabinitol [extracellular space] ⇌ L Arabinitol [cytosol]. L arabinitol transport via passive diffusion, no gene assigned.
- L-Arabinose + H+ + NADPH ⇌ NADP+ + L Arabinitol in the cytosol. Arabinose reductase (EC 1.1.1.2, 1.1.1.21), encoded by NP_765011.1.
- Acetaldehyde [extracellular space] ⇌ Acetaldehyde [cytosol]. Acetaldehyde reversible transport, spontaneous (no gene).
- N-Acetylmuramate [extracellular space] → N-Acetylmuramate [periplasm]. N-acetylmuramate transport via diffusion (extracellular to periplasm), no gene assigned.
- Phosphoenolpyruvate [cytosol] + N-Acetylmuramate [periplasm] → N-acetylmuramate 6-phosphate [cytosol] + Pyruvate [cytosol]. N-acetylmuramate transport via PEP:Pyr PTS (periplasm), no gene assigned.
- Glyceraldehyde 3-phosphate + H+ + Pyruvate → CO2 + 1-deoxy-D-xylulose 5-phosphate in the cytosol. 1-deoxy-D-xylulose 5-phosphate synthase (EC 2.2.1.7), no gene assigned.
- 1-deoxy-D-xylulose 5-phosphate + H+ + NADPH → 2-C-methyl-D-erythritol 4-phosphate + NADP+ in the cytosol. 1-deoxy-D-xylulose reductoisomerase (EC 1.1.1.267), no gene assigned.
- ATP + Bicarbonate + Pyruvate → ADP + H+ + Oxaloacetate + Phosphate in the cytosol. Pyruvate carboxylase (EC 6.4.1.1), encoded by NP_764368.1.
- CoA + Pyruvate + Ferredoxin (oxidized form 4:2) ⇌ Acetyl-CoA + CO2 + H+ + Ferredoxin (reduced form 4:2) in the cytosol. POR_2, no gene assigned.
- Acetyl-CoA + 8 H+ + 3 Malonyl-CoA + 6 NADPH → 3 CO2 + 4 CoA + 2 H2O + 6 NADP+ + Octanoate (n-C8:0) in the cytosol. Fatty acid synthase  n C80   lumped reaction (EC 2.3.1.85), no gene assigned.
- Acetyl-CoA + L-Serine ⇌ O-Acetyl-L-serine + CoA in the cytosol. Serine O-acetyltransferase (EC 2.3.1.30), encoded by NP_763846.1 or NP_764227.1.
- O-Acetyl-L-serine + Reduced thioredoxin + Thiosulfate ⇌ Acetate + L-Cysteine + H+ + Sulfite + Oxidized thioredoxin in the cytosol. Cysteine synthase  Thiosulfate (EC 2.5.1.47, 2.5.1.49, 4.2.99.8), no gene assigned.
- L-Cysteine + O Acetyl L homoserine → Acetate + L-Cystathionine + H+ in the cytosol. Metb1 (rev) (EC 2.5.1.48), no gene assigned.
- H+ [extracellular space] + L-Cysteine [extracellular space] ⇌ L-Cysteine [cytosol] + H+ [cytosol]. L cysteine reversible transport via proton symport, encoded by NP_763564.
- 5,10-Methylenetetrahydrofolate + 2 NADH + Ferredoxin (oxidized form 4:2) ⇌ 5-Methyltetrahydrofolate + 2 NAD+ + Ferredoxin (reduced form 4:2) in the cytosol. 5,10-methylenetetrahydrofolate reductase (Ferredoxin) Electron bifurcating, no gene assigned.
- 2-Oxobutanoate + CoA + Ferredoxin (oxidized form 4:2) ⇌ CO2 + H+ + Propanoyl-CoA + Ferredoxin (reduced form 4:2) in the cytosol. Pyruvate synthase, no gene assigned.
- 4-Methyl-2-oxopentanoate + CoA + Ferredoxin (oxidized form 4:2) ⇌ CO2 + H+ + Isovaleryl-CoA + Ferredoxin (reduced form 4:2) in the cytosol. 4-methyl-2-oxopentaoate dehydrogenase (ferredoxin), no gene assigned.
- 3-Methyl-2-oxobutanoate + CoA + Ferredoxin (oxidized form 4:2) ⇌ CO2 + H+ + Isobutyryl-CoA + Ferredoxin (reduced form 4:2) in the cytosol. 3-methyl-2-oxobutanoate dehydrogenase (ferredoxin), no gene assigned.
- (S)-3-Methyl-2-oxopentanoate + CoA + Ferredoxin (oxidized form 4:2) ⇌ CO2 + H+ + 2-Methylbutanoyl-CoA + Ferredoxin (reduced form 4:2) in the cytosol. 3-methyl-2-oxopentanoate dehydrogenase (ferredoxin), no gene assigned.
- Adenosine [periplasm] + H+ [periplasm] ⇌ Adenosine [cytosol] + H+ [cytosol]. Adenosine transport in via proton symport (periplasm), no gene assigned.
- Adenosine + H2O → Adenine + D-Ribose in the cytosol. Adenosine hydrolase (EC 3.2.2.1, 3.2.2.7, 3.2.2.8), encoded by NP_764310.1.
- ATP [cytosol] + H2O [cytosol] + D-Ribose [cytosol] → ADP [cytosol] + H+ [cytosol] + Phosphate [cytosol] + D-Ribose [extracellular space]. D ribose transport out via ABC system, encoded by NP_764553.1.
- 5-amino-1-(5-phospho-D-ribosyl)imidazole + 2 H+ → 4-Amino-5-hydroxymethyl-2-methylpyrimidine + Glycolaldehyde + Phosphate in the cytosol. 4 amino 5 hydroxymethyl 2 methylpyrimidine synthetase, no gene assigned.
- 4-Amino-5-hydroxymethyl-2-methylpyrimidine + GTP → 4-Amino-2-methyl-5-phosphomethylpyrimidine + GDP + 2 H+ in the cytosol. Hydroxymethylpyrimidine kinase (GTP), no gene assigned.
- ATP [cytosol] + H2O [cytosol] + L-Alanine [extracellular space] → ADP [cytosol] + L-Alanine [cytosol] + H+ [cytosol] + Phosphate [cytosol]. L-alanine transport via ABC system, encoded by NP_764262.1 or NP_764927.1.
- L-Alanine [extracellular space] ⇌ L-Alanine [periplasm]. L-alanine transport via diffusion (extracellular to periplasm), no gene assigned.
- L-Alanine [periplasm] + H+ [periplasm] → L-Alanine [cytosol] + H+ [cytosol]. L-alanine transport in via proton symport (periplasm), encoded by NP_765447.1.
- Allantoin [extracellular space] + H+ [extracellular space] ⇌ Allantoin [cytosol] + H+ [cytosol]. Allantoin transport in via proton symport, no gene assigned.
- 2-Demethylmenaquinol 8 + S-Adenosyl-L-methionine → S-Adenosyl-L-homocysteine + H+ + Menaquinol 8 in the cytosol. S-adenosylmethione:2-demthylmenaquinole methyltransferase (menaquinone 8) (EC 2.1.1.163), no gene assigned.
- S-Adenosyl-L-methionine + Cytosine ⇌ S-Adenosyl-L-homocysteine + H+ + 5-Methylcytosine in the cytosol. Cytosine 5 methyltransferase (EC 2.1.1.37), no gene assigned.
- 5-Methylcytosine + H2O + H+ → Ammonium + Thymine in the cytosol. 5-Methylcytosine aminohydrolase (EC 3.5.4.1), encoded by NP_763882.1.
- N-Acetyl-D-glucosamine(anhydrous)N-Acetylmuramic acid [extracellular space] ⇌ N-Acetyl-D-glucosamine(anhydrous)N-Acetylmuramic acid [periplasm]. GlcNAc-anhMurNAc transport via diffusion (extracellular to periplasm), no gene assigned.
- Dodecanoly-phosphate (n-C12:0) + H2O → Dodecanoate (n-C12:0) + 2 H+ + Phosphate in the cytosol. Acylphosphatase (C12:0), no gene assigned.
- 2-Acyl-sn-glycero-3-phosphoethanolamine (n-C12:0) + ATP + Dodecanoate (n-C12:0) → AMP + Phosphatidylethanolamine (didodecanoyl, n-C12:0) + Diphosphate in the cytosol. 2-acyl-glycerophospho-ethanolamine acyltransferase (n-C12:0), no gene assigned.
- H2O + Tetradecanoyl-phosphate (n-C14:0) → 2 H+ + Phosphate + Tetradecanoate (n-C14:0) in the cytosol. Acylphosphatase (C14:0), no gene assigned.
- 2-Acyl-sn-glycero-3-phosphoethanolamine (n-C14:0) + ATP + Tetradecanoate (n-C14:0) → AMP + Phosphatidylethanolamine (ditetradecanoyl, n-C14:0) + Diphosphate in the cytosol. 2-acyl-glycerophospho-ethanolamine acyltransferase (n-C14:0), no gene assigned.
- ATP + CoA + Tetradecanoate (n-C14:0) → AMP + Diphosphate + Tetradecanoyl-CoA (n-C14:0CoA) in the cytosol. Fatty acid  CoA ligase  tetradecanoate, encoded by NP_763899.1.
- H2O + Tetradecanoyl-CoA (n-C14:0CoA) → CoA + H+ + Tetradecanoate (n-C14:0) in the cytosol. Fatty-acid-CoA thioesterase (tetradecanoate) (EC 3.1.2.2), encoded by NP_765118.1.
- H2O + Tetradecanoyl-phosphate (n-C14:1) → 2 H+ + Phosphate + Tetradecenoate (n-C14:1) in the cytosol. Acylphosphatase (C14:1), no gene assigned.
- H2O + Hexadecanoyl-phosphate (n-C16:0) → 2 H+ + Hexadecanoate (n-C16:0) + Phosphate in the cytosol. Acylphosphatase (C16:0), no gene assigned.
- ATP + CoA + Hexadecanoate (n-C16:0) → AMP + Palmitoyl-CoA (n-C16:0CoA) + Diphosphate in the cytosol. Fatty acid  CoA ligase  hexadecanoate (EC 6.2.1.3), encoded by NP_763899.1.
- H2O + Palmitoyl-CoA (n-C16:0CoA) → CoA + H+ + Hexadecanoate (n-C16:0) in the cytosol. Fatty-acid-CoA thioesterase (hexadecanoate) (EC 3.1.2.2, 3.1.2.22), encoded by NP_765118.1.
- H2O + Hexadecanoyl-phosphate (n-C16:1) → 2 H+ + Hexadecenoate (n-C16:1) + Phosphate in the cytosol. Acylphosphatase (C16:1), no gene assigned.
- 2-Acyl-sn-glycero-3-phosphoethanolamine (n-C16:1) + ATP + Hexadecenoate (n-C16:1) → AMP + Phosphatidylethanolamine (dihexadec-9enoyl, n-C16:1) + Diphosphate in the cytosol. 2-acyl-glycerophospho-ethanolamine acyltransferase (n-C16:1), no gene assigned.
- ATP + CoA + Hexadecenoate (n-C16:1) → AMP + Hexadecenoyl-CoA (n-C16:1CoA) + Diphosphate in the cytosol. Fatty acid  CoA ligase  hexadecenoate, encoded by NP_763899.1.
- H2O + Hexadecenoyl-CoA (n-C16:1CoA) → CoA + H+ + Hexadecenoate (n-C16:1) in the cytosol. Fatty-acid-CoA thioesterase (hexadecenoate), encoded by NP_765118.1.
- ATP + 8 CoA + 6 FAD + 7 H2O + Hexadecenoate (n-C16:1) + 7 NAD+ → 8 Acetyl-CoA + AMP + 6 FADH2 + 7 H+ + 7 NADH + Diphosphate in the cytosol. FAO11, no gene assigned.
- H2O + Octadecanoyl-phosphate (n-C18:0) → 2 H+ + Octadecanoate (n-C18:0) + Phosphate in the cytosol. Acylphosphatase (C18:0), no gene assigned.
- ATP + 9 CoA + 8 FAD + 8 H2O + 8 NAD+ + Octadecanoate (n-C18:0) → 9 Acetyl-CoA + AMP + 8 FADH2 + 8 H+ + 8 NADH + Diphosphate in the cytosol. Fatty acid oxidation (octadecanoate), no gene assigned.
- H2O + Octadecanoyl-phosphate (n-C18:1) → 2 H+ + Octadecenoate (n-C18:1) + Phosphate in the cytosol. Acylphosphatase (C18:1), no gene assigned.
- ATP + CoA + Octadecenoate (n-C18:1) → AMP + Octadecenoyl-CoA (n-C18:1CoA) + Diphosphate in the cytosol. Fatty acid  CoA ligase  octadecenoate, encoded by NP_763899.1.
- H2O + Octadecenoyl-CoA (n-C18:1CoA) → CoA + H+ + Octadecenoate (n-C18:1) in the cytosol. Fatty-acid-CoA thioesterase (octadecenoate), no gene assigned.
- ATP + 9 CoA + 7 FAD + 8 H2O + 8 NAD+ + Octadecenoate (n-C18:1) → 9 Acetyl-CoA + AMP + 7 FADH2 + 8 H+ + 8 NADH + Diphosphate in the cytosol. FAO10, no gene assigned.
- L-Arabinose [extracellular space] + H+ [extracellular space] ⇌ L-Arabinose [cytosol] + H+ [cytosol]. L-arabinose transport via proton symport, encoded by NP_765951.1.
- L-Arabinose ⇌ L-Ribulose in the cytosol. L-arabinose isomerase (EC 5.3.1.4, 5.3.1.5), no gene assigned.
- L-Arabinose [periplasm] + H+ [periplasm] ⇌ L-Arabinose [cytosol] + H+ [cytosol]. L-arabinose transport via proton symport (periplasm), no gene assigned.
- L-Arabinose [cytosol] + H+ [periplasm] → H+ [cytosol] + L-Arabinose [periplasm]. L-arabinose transport via proton antiport (periplasm), encoded by NP_765814.1.
- L-Arginine [extracellular space] + H+ [extracellular space] → L-Arginine [cytosol] + H+ [cytosol]. L arganine reversible transport via proton symport, encoded by NP_765702.1.
- L-Arginine + H+ → Agmatine + CO2 in the cytosol. Arginine decarboxylase (EC 4.1.1.19), encoded by NP_765857.1.
- Agmatine + H2O → Putrescine + Urea in the cytosol. Agmatinase (EC 3.5.3.11), no gene assigned.
- Ornithine [cytosol] + Putrescine [extracellular space] ⇌ Putrescine [cytosol] + Ornithine [extracellular space]. Putrescine/ornithine antiporter, no gene assigned.
- Ornithine [cytosol] + L-Arginine [extracellular space] ⇌ L-Arginine [cytosol] + Ornithine [extracellular space]. Arginine/ornithine antiporter, encoded by NP_765770.1.
- Ornithine [extracellular space] ⇌ Ornithine [periplasm]. Ornithine transport via diffusion (extracellular to periplasm), no gene assigned.
- ATP [cytosol] + H2O [cytosol] + Ornithine [periplasm] → ADP [cytosol] + H+ [cytosol] + Ornithine [cytosol] + Phosphate [cytosol]. Ornithine transport via ABC system (periplasm) (EC 3.6.3.21), encoded by NP_764627.1 or NP_765580.1.
- Ornithine → Ammonium + L-Proline in the cytosol. Ornithine cyclodeaminase (EC 4.3.1.12), encoded by NP_763870.1.
- H+ [periplasm] + L-Proline [periplasm] ⇌ H+ [cytosol] + L-Proline [cytosol]. L-proline reversible transport via proton symport (periplasm), no gene assigned.
- H+ + Ornithine → CO2 + Putrescine in the cytosol. Ornithine Decarboxylase (EC 4.1.1.17), encoded by NP_765857.1.
- Urea [extracellular space] ⇌ Urea [cytosol]. Urea transport via facilitate diffusion, encoded by NP_764532.1 or NP_765415.1.
- L-Arginine [extracellular space] ⇌ L-Arginine [periplasm]. L-arginine transport via diffusion (extracellular to periplasm), no gene assigned.
- L-Aspartate [extracellular space] + 3 H+ [extracellular space] → L-Aspartate [cytosol] + 3 H+ [cytosol]. L-asparate transport via proton symport (3 H), encoded by NP_765725.1.
- L-Aspartate + H+ → Beta-Alanine + CO2 in the cytosol. Aspartate 1-decarboxylase (EC 4.1.1.11, 4.1.1.15), encoded by NP_763667.1 or NP_765694.1.
- ATP + H+ + H2O → ITP + Ammonium in the cytosol. ATP amine hydrolysis (spontaneous) (EC 3.5.4.17, 3.5.4.18), spontaneous (no gene).
- H2O + ITP → H+ + IDP + Phosphate in the cytosol. Nucleoside-triphosphatase (ITP) (EC 3.6.1.-, 3.6.1.5), encoded by NP_764451.1.
- ATP + IDP → ADP + ITP in the cytosol. Nucleoside diphosphate kinase  ATPIDP (EC 2.7.4.6), encoded by NP_764711.1.
- Beta-Alanine [extracellular space] ⇌ Beta-Alanine [periplasm]. Beta-alanine transport via diffusion (extracellular to periplasm), no gene assigned.
- Beta-Alanine [periplasm] + H+ [periplasm] → Beta-Alanine [cytosol] + H+ [cytosol]. Beta-alanine transport in via proton symport (periplasm), encoded by NP_765447.1.
- H2O + 6pgg c → D-Glucose 6-phosphate + D-Glucose in the cytosol. 6-phospho-beta-glucosidase, no gene assigned.
- D-Glucose 6-phosphate + H2O → D-Glucose + Phosphate in the cytosol. Glucose-6-phosphate phosphatase (EC 3.1.3.58, 3.1.3.9), encoded by NP_765630.1.
- D-Glucose 6-phosphate → 1D-myo-Inositol 1-phosphate in the cytosol. Myo Inositol 1 phosphate synthase (EC 5.5.1.4), no gene assigned.
- Bis-molybdenum cofactor + GTP + H+ → Bis-molybdopterin mono-guanine dinucleotide + Diphosphate in the cytosol. Bis-molybdopterin guanine dinucleotide synthase (single GDP), encoded by NP_765400.1.
- Bis-molybdopterin mono-guanine dinucleotide + GTP + H+ → Bis-molybdopterin guanine dinucleotide + Diphosphate in the cytosol. Bis-molybdopterin guanine dinucleotide synthase, encoded by NP_765400.1.
- H2O + Adenosine 3',5'-bisphosphate → AMP + Phosphate in the cytosol. 3',5'-bisphosphate nucleotidase (EC 3.1.3.7, 3.1.3.97), no gene assigned.
- Acetoacetyl-ACP + 586 H+ + 3 Malonyl-[acyl-carrier protein] + 8 NADPH → 3 Acyl carrier protein + 3 CO2 + Decanoyl-ACP (n-C10:0ACP) + 4 H2O + 8 NADP+ in the cytosol. Fatty acid biosynthesis (n-C10:0), encoded by NP_763715.1.
- Decanoyl-ACP (n-C10:0ACP) + Malonyl-[acyl-carrier protein] → 580 H+ + 3-Oxododecanoyl-[acyl-carrier protein] + Acyl carrier protein + CO2 in the cytosol. 3-oxoacyl-[acyl-carrier-protein] synthase (n-C12:0) (EC 2.3.1.86), no gene assigned.
- Decanoyl-ACP (n-C10:0ACP) + Malonyl-[acyl-carrier protein] + 2 NADPH → 578 H+ + Acyl carrier protein + CO2 + Dodecanoyl-ACP (n-C12:0ACP) + H2O + 2 NADP+ in the cytosol. Fatty acid biosynthesis (n-C12:0), encoded by NP_763715.1.
- 1-dodecanoyl-sn-glycerol 3-phosphate + Dodecanoyl-ACP (n-C12:0ACP) + H+ → Acyl carrier protein + 1,2-didodecanoyl-sn-glycerol 3-phosphate in the cytosol. 1-tetradecanoyl-sn-glycerol 3-phosphate O-acyltransferase (n-C12:0) (EC 2.3.1.51), no gene assigned.
- Dodecanoyl-ACP (n-C12:0ACP) + 582 H+ + Malonyl-[acyl-carrier protein] + 2 NADPH → Acyl carrier protein + CO2 + H2O + Myristoyl-ACP (n-C14:0ACP) + 2 NADP+ in the cytosol. Fatty acid biosynthesis (n-C14:0), encoded by NP_763715.1.
- Malonyl-[acyl-carrier protein] + Myristoyl-ACP (n-C14:0ACP) + 2 NADPH → 579 H+ + Acyl carrier protein + CO2 + H2O + 2 NADP+ + Palmitoyl-ACP (n-C16:0ACP) in the cytosol. Fatty acid biosynthesis (n-C16:0), encoded by NP_763715.1.
- 1-hexadecanoyl-sn-glycerol 3-phosphate + Palmitoyl-ACP (n-C16:0ACP) + H+ → Acyl carrier protein + 1,2-dihexadecanoyl-sn-glycerol 3-phosphate in the cytosol. 1-hexadecanoyl-sn-glycerol 3-phosphate O-acyltransferase (n-C16:0) (EC 2.3.1.51), no gene assigned.
- 2 H+ + Malonyl-[acyl-carrier protein] + 2 NADPH + Palmitoyl-ACP (n-C16:0ACP) → Acyl carrier protein + CO2 + H2O + 2 NADP+ + Octadecanoyl-ACP (n-C18:0ACP) in the cytosol. Fatty acid biosynthesis (n-C18:0), encoded by NP_763715.1.
- 1-octadecanoyl-sn-glycerol 3-phosphate + Octadecanoyl-ACP (n-C18:0ACP) + H+ → Acyl carrier protein + 1,2-dioctadecanoyl-sn-glycerol 3-phosphate in the cytosol. 1-octadecanoyl-sn-glycerol 3-phosphate O-acyltransferase (n-C18:0) (EC 2.3.1.51), no gene assigned.
- H+ + Malonyl-[acyl-carrier protein] + NADPH + Palmitoyl-ACP (n-C16:0ACP) → Acyl carrier protein + CO2 + H2O + NADP+ + Cis-octadec-11-enoyl-[acyl-carrier protein] (n-C18:1) in the cytosol. Fatty acid biosynthesis (n-C18:1), encoded by NP_763715.1.
- 1-octadec-11-enoyl-sn-glycerol 3-phosphate + Cis-octadec-11-enoyl-[acyl-carrier protein] (n-C18:1) + H+ → Acyl carrier protein + 1,2-dioctadec-11-enoyl-sn-glycerol 3-phosphate in the cytosol. 1-octadec-7-enoyl-sn-glycerol 3-phosphate O-acyltransferase (n-C18:1) (EC 2.3.1.51), no gene assigned.
- H+ + Malonyl-[acyl-carrier protein] + NADPH + Palmitoyl-ACP (n-C16:0ACP) → (R)-3-Hydroxyoctadecanoyl-[acyl-carrier protein] + Acyl carrier protein + CO2 + NADP+ in the cytosol. 3-hydroxy-octadecanoyl-ACP synthesis, encoded by NP_763715.1.
- Malonyl-[acyl-carrier protein] + Myristoyl-ACP (n-C14:0ACP) + NADPH → 580 H+ + Acyl carrier protein + CO2 + H2O + Cis-hexadec-9-enoyl-[acyl-carrier protein] (n-C16:1) + NADP+ in the cytosol. Fatty acid biosynthesis (n-C16:1), encoded by NP_763715.1.
- Cis-hexadec-9-enoyl-[acyl-carrier protein] (n-C16:1) + Malonyl-[acyl-carrier protein] → 3-oxo-cis-vacc-11-enoyl-[acyl-carrier protein] + Acyl carrier protein + CO2 in the cytosol. 3-oxoacyl-[acyl-carrier-protein] synthase (n-C18:1) (EC 2.3.1.179), no gene assigned.
- 1-hexadec-9-enoyl-sn-glycerol 3-phosphate + Cis-hexadec-9-enoyl-[acyl-carrier protein] (n-C16:1) + H+ → Acyl carrier protein + 1,2-dihexadec-9-enoyl-sn-glycerol 3-phosphate in the cytosol. 1-hexadec-7-enoyl-sn-glycerol 3-phosphate O-acyltransferase (n-C16:1) (EC 2.3.1.51), no gene assigned.
- Malonyl-[acyl-carrier protein] + Myristoyl-ACP (n-C14:0ACP) + NADPH → 580 H+ + R-3-hydroxypalmitoyl-[acyl-carrier protein] + Acyl carrier protein + CO2 + NADP+ in the cytosol. 3-hydroxy-palmetoyl-ACP synthesis, encoded by NP_763715.1.
- Dodecanoyl-ACP (n-C12:0ACP) + Malonyl-[acyl-carrier protein] + NADPH → Acyl carrier protein + CO2 + H2O + NADP+ + Cis-tetradec-7-enoyl-[acyl-carrier protein] (n-C14:1) in the cytosol. Fatty acid biosynthesis (n-C14:1), encoded by NP_763715.1.
- Malonyl-[acyl-carrier protein] + Cis-tetradec-7-enoyl-[acyl-carrier protein] (n-C14:1) → 3-oxo-cis-palm-9-eoyl-[acyl-carrier protein] + Acyl carrier protein + CO2 in the cytosol. 3-oxoacyl-[acyl-carrier-protein] synthase (n-C16:1) (EC 2.3.1.41), no gene assigned.
- Calcium [extracellular space] ⇌ Calcium [periplasm]. Calcium (Ca+2) transport via diffusion (extracellular to periplasm) (EC 3.6.3.8), no gene assigned.
- ATP [cytosol] + H2O [cytosol] + Calcium [periplasm] → ADP [cytosol] + Calcium [cytosol] + H+ [cytosol] + Phosphate [cytosol]. Calcium transport via ABC system (periplasm) (EC 3.6.3.-, 3.6.3.8), no gene assigned.
- Catechol [extracellular space] ⇌ Catechol [periplasm]. Catechol transport via diffusion  extracellular to periplasm, no gene assigned.
- Catechol [periplasm] ⇌ Catechol [cytosol]. Catechol transport via diffusion   periplasm, no gene assigned.
- O2 + Catechol → 2-Hydroxymuconate semialdehyde + H+ in the cytosol. Catechol 2 3 dioxygenase (EC 1.13.11.2), no gene assigned.
- H2O + NAD+ + 2-Hydroxymuconate semialdehyde → 2 H+ + NADH + 2-Hydroxymuconate in the cytosol. 2 Hydroxymuconate semialdehyde (EC 1.2.1.85, 1.2.1.32), no gene assigned.
- 2-Hydroxymuconate ⇌ 4-oxalocrotonate in the cytosol. 4 oxalocrotonate tautomerase (EC 5.3.2.6), encoded by NP_764600.1.
- H+ + 4-oxalocrotonate → CO2 + 2-Oxopent-4-enoate in the cytosol. 4 oxalocrotonate decarboxylase (EC 4.1.1.77), encoded by NP_765315.1.
- H2O + 0.02 CDPdiacylglycerol (Saureus) + 10 H+ → CMP + 0.02 Phosphatidate (Saureus) in the cytosol. CDP-Diacylglycerol pyrophostatase (Saureus), no gene assigned.
- Choline [extracellular space] + H+ [extracellular space] ⇌ Choline [cytosol] + H+ [cytosol]. Choline transport via proton symport, encoded by NP_765723.1.
- Choline [extracellular space] ⇌ Choline [periplasm]. Choline transport via diffusion (extracellular to periplasm), no gene assigned.
- H+ [cytosol] + 2 Chloride [extracellular space] ⇌ 2 Chloride [cytosol] + H+ [extracellular space]. Chloride transport via proton antiport (2:1) (periplasm), no gene assigned.
- CO2 [extracellular space] ⇌ CO2 [cytosol]. CO2 transporter via diffusion, spontaneous (no gene).
- Coprogen [extracellular space] + H+ [periplasm] → H+ [cytosol] + Coprogen [periplasm]. Coprogen transport via ton system (extracellular), no gene assigned.
- ATP [cytosol] + H2O [cytosol] + Coprogen [periplasm] → ADP [cytosol] + Coprogen [cytosol] + H+ [cytosol] + Phosphate [cytosol]. Coprogen transport via ABC system (periplasm), no gene assigned.
- 2 Coprogen + Reduced riboflavin → 2 Coprogen unloaded (no Fe(III)) + 2 Fe2+ + 2 H+ + Riboflavin in the cytosol. Coprogen(Fe(III)) reductase, no gene assigned.
- Coprogen unloaded (no Fe(III)) [cytosol] + H+ [periplasm] → H+ [cytosol] + Coprogen unloaded (no Fe(III)) [periplasm]. Coprogen unloaded secretion, no gene assigned.
- Coprogen unloaded (no Fe(III)) [periplasm] + H+ [periplasm] → H+ [cytosol] + Coprogen unloaded (no Fe(III)) [extracellular space]. Coprogen unloaded secretion (extracellular), no gene assigned.